Complex: ITCH-USP9X complex
Species: Homo sapiens
Database: CORUM
Description: Interaction between Itch and FAM (USP9X) reverses Itch auto-ubiquitylation and protects the ligase from proteasomal degradation.
Functions: protein binding; protein deubiquitination
Purification: affinity chromatography technology; coimmunoprecipitation; mass spectrometry studies of complexes
Reference: PMID 17038327

Subunits (2):
- ITCH (itchy E3 ubiquitin protein ligase): E3 ubiquitin-protein ligase Itchy homolog
- USP9X (ubiquitin specific peptidase 9 X-linked): Ubiquitin carboxyl-terminal hydrolase 9X
